Kinetic measurements of one enzymatic reaction
Rhodococcus rhodochrous: haloalkane dehalogenase (EC 3.8.1.5).
  - forward direction; recombinant; pH 9.4, 30 °C; Km(1-Chloropropane) 0.001 M, kcat/Km(1-Chloropropane) 480 M^-1 s^-1, kcat 0.48 s^-1

Reaction: H2O + 1-Chloropropane <-> Cl- + 1-Propanol (SABIO-RK)
MetaNetX Reaction: MNXR133322